Pyrroloquinoline quinone biosynthesis in Pseudomonas fluorescens (strain Pf0-1)

Class: Cofactor biosynthesis

Member: Coenzyme PQQ synthesis protein A, gene pqqA (Pfl01_5157), UniProt Q3K5R0
  Function: Required for coenzyme pyrroloquinoline quinone (PQQ) biosynthesis. PQQ is probably formed by cross-linking a specific glutamate to a specific tyrosine residue and excising these residues from the peptide.
  Evidence for the pathway: by sequence model
Member: Coenzyme PQQ synthesis protein B, gene pqqB (Pfl01_5158), UniProt Q3K5Q9
  Function: May be involved in the transport of PQQ or its precursor to the periplasm.
  Evidence for the pathway: by sequence model
Member: PqqA binding protein, gene pqqD (Pfl01_5160), UniProt Q3K5Q7
  Function: Functions as a PqqA binding protein and presents PqqA to PqqE, in the pyrroloquinoline quinone (PQQ) biosynthetic pathway.
  Evidence for the pathway: by sequence model
